Pathway figure: “Inhibition of MMPs” signaling pathway at 1, 4, 7, and 14 days after nerve crush injury.Differentially expressed genes are shown in red (up-regulated) and green (downregulated)
Paper: Differential temporal expression of matrix metalloproteinases following sciatic nerve crush. Jing Qin, et al. Neural Regen Res. 2016 Jul;11(7):1165-1171. PMC4994463, Figure 4
Text mining of the figure suggests these Homo sapiens genes: A2M, TIMP3, MMP2, TIMP2, AIMP2, TFPI2, TIMP4, RECK

Caption: Schematic of “Inhibition of MMPs” signaling pathway at 1, 4, 7, and 14 days after nerve crush injury.Differentially expressed genes are shown in red (up-regulated) and green (downregulated). Stronger colors represent higher fold changes. MMP: Matrix metalloproteinase; ADAM: a disintegrin and metalloproteinase with thrombospondin motifs; TIMP: tissue inhibitors of metalloproteinase.
